Arachidonate production from DAG
Signed pathway graph from Reactome. Organism: Homo sapiens.

1,2-Diacylglycerol activates or gives rise to (+) ChEBI:52365
Diacylglycerol lipase activates or gives rise to (+) ChEBI:52365
ChEBI:52365 activates or gives rise to (+) Glycerol; Arachidonate
MGLL activates or gives rise to (+) Arachidonate

Genes (1): MGLL